# 3-[(1-Carboxyvinyl)oxy]benzoate
KEGG compound C20772
Also called: 3-[(1-Carboxyethenyl)oxy]benzoic acid

## Properties
* Formula: C10H8O5
* Exact mass: 208.0372
* Mol weight: 208.17

## Reactions
* Chorismate <=> 3-[(1-Carboxyvinyl)oxy]benzoate + H2O (R10666, EC 4.2.1.151)
* S-Adenosyl-L-methionine + 3-[(1-Carboxyvinyl)oxy]benzoate + H2O <=> 6-Amino-6-deoxyfutalosine + L-Methionine + HCO3- (R10667, EC 2.5.1.120)

## Pathways
* Ubiquinone and other terpenoid-quinone biosynthesis (map00130)
* Metabolic pathways (map01100)
* Biosynthesis of secondary metabolites (map01110)
* Biosynthesis of cofactors (map01240)

## Modules
* Menaquinone biosynthesis, futalosine pathway (M00930)
* Menaquinone biosynthesis, modified futalosine pathway (M00931)

## Cross-references
* PubChem: 254741239
* PDB-CCD: RDH[PDBj]
